Organism: Homo sapiens
Source: CORUM
Cell line: HEK293 cells
Purification: anti bait coimmunoprecipitation
Reference: PMID 11588171

Subunits (4):
- GRIN3A (glutamate ionotropic receptor NMDA type subunit 3A): Glutamate receptor ionotropic, NMDA 3A
- PPP2CA (protein phosphatase 2 catalytic subunit alpha): Serine/threonine-protein phosphatase 2A catalytic subunit alpha isoform
- PPP2R1A (protein phosphatase 2 scaffold subunit Aalpha): Serine/threonine-protein phosphatase 2A 65 kDa regulatory subunit A alpha isoform
- PPP2R2A (protein phosphatase 2 regulatory subunit Balpha): Serine/threonine-protein phosphatase 2A 55 kDa regulatory subunit B alpha isoform

Complex: GRIN3A-PP2A complex
Regulation of protein phosphatase 2A (PP2A) activity and NMDA receptor (NMDAR) phosphorylation state contribute to the modulation of synaptic plasticity. The catalytic subunit of the serine-threonine PP2A was found to be associated with the NR3A carboxyl domain. Since the authors did not specify A and C subunit of the PP2A complex, we used isoform PPP2R1A and PPP2CA.
Synonyms: PP2A-NR3A complex
Functions: phosphoprotein phosphatase activity; regulation of synaptic plasticity
Drugs: Both memantine and ketamine inhibit NMDARs by occupying the NMDAR's ion channel and occluding current flow. Both drugs are open channel blockers: when the channel is closed, the drugs have little or no ability to enter an unblocked channel or to unbind after blocking the channel. Both drugs exhibit voltage dependence, entering the channel more quickly, leaving the channel more slowly, and inhibiting more effectively as a cell's membrane potential is hyperpolarized (PMID: 25462293).
